guanine and guanosine salvage III (MetaCyc pathway; reactions matched in BKMS-react)

1. guanosine + ATP = guanosine 5'-phosphate + ADP
   enzyme: deoxyguanosine kinase (EC 2.7.1.113) [Homo sapiens DCK, DGUOK; Mus musculus Dck, Dguok; Bacillus subtilis subsp. subtilis str. 168 dgk]; deoxynucleoside kinase (EC 2.7.1.145); thymidine kinase (EC 2.7.1.21) [Homo sapiens TK1, TK2; Mus musculus Tk1, Tk2; Escherichia coli K-12 tdk; Arabidopsis thaliana TK1A, TK1B; Bacillus subtilis subsp. subtilis str. 168 tdk]; inosine kinase (EC 2.7.1.73) [Escherichia coli K-12 gsk]; 2'-deoxyadenosine kinase (EC 2.7.1.76) [Homo sapiens DCK, DGUOK; Mus musculus Dck, Dguok; Bacillus subtilis subsp. subtilis str. 168 dck]; broad specificity nucleoside kinase (EC 2.7.1.B20)
   note: natural substrates
   ids: KEGG R01228; MetaCyc GUANOSINEKIN-RXN; BRENDA BS353783
Gene names in square brackets are Swiss-Prot proteins with that EC number.